nuclear factor I/A
KEGG ortholog K09168
Symbol: NFIA

Diseases
  Brain malformations with urinary tract defects (H02471)

Functional classification
  KEGG Orthology (KO) > Brite Hierarchies > Protein families: genetic information processing > Transcription factors
  Transcription factors > Eukaryotic type > Other basic domains > NF-1

Genes in model organisms
  Homo sapiens (human): NFIA
  Mus musculus (house mouse): Nfia
  Rattus norvegicus (rat): Nfia
  Danio rerio (zebrafish): nfia
